a 5,6-dihydrouridine in RNA + NADP(+) = a uridine in RNA + NADPH + H(+)
Rhea reaction RHEA:69847

Participants:
- a 5,6-dihydrouridine in RNA: GENERIC:17788; reactive part 5,6-dihydrouridine 5'-phosphate residue (CHEBI:74443)
- NADP(+) [NADP(3−)]: CHEBI:58349; formula C21H25N7O17P3, charge -3; SMILES NC(=O)c1ccc[n+]([C@@H]2O[C@H](COP(=O)([O-])OP(=O)([O-])OC[C@H]3O[C@@H](n4cnc5c(N)ncnc54)[C@H](OP(=O)([O-])[O-])[C@@H]3O)[C@@H](O)[C@H]2O)c1
- a uridine in RNA: GENERIC:12068; reactive part UMP residue (CHEBI:65315)
- NADPH [NADPH(4−)]: CHEBI:57783; formula C21H26N7O17P3, charge -4; SMILES NC(=O)C1=CN([C@@H]2O[C@H](COP(=O)([O-])OP(=O)([O-])OC[C@H]3O[C@@H](n4cnc5c(N)ncnc54)[C@H](OP(=O)([O-])[O-])[C@@H]3O)[C@@H](O)[C@H]2O)C=CC1
- H(+) [hydron]: CHEBI:15378; formula H, charge 1; SMILES [H+]
Reaction SMILES (left to right): *O[C@H]1[C@@H](O)[C@H](N2CCC(=O)NC2=O)O[C@@H]1COP(*)(=O)[O-].NC(=O)C1=CC=C[N+]([C@@H]2O[C@H](COP(=O)([O-])OP(=O)([O-])OC[C@H]3O[C@@H](N4C=NC5=C4N=CN=C5N)[C@H](OP(=O)([O-])[O-])[C@@H]3O)[C@@H](O)[C@H]2O)=C1>>*O[C@H]1[C@@H](O)[C@H](N2C=CC(=O)NC2=O)O[C@@H]1COP(*)(=O)[O-].NC(=O)C1=CN([C@@H]2O[C@H](COP(=O)([O-])OP(=O)([O-])OC[C@H]3O[C@@H](N4C=NC5=C4N=CN=C5N)[C@H](OP(=O)([O-])[O-])[C@@H]3O)[C@@H](O)[C@H]2O)C=CC1.[H+]
Status: approved, chemically balanced.
Gene Ontology function: GO:0106413 RNA dihydrouridine synthase activity
General form of 2 reaction(s):
- a 5,6-dihydrouridine in tRNA + NADP(+) = a uridine in tRNA + NADPH + H(+) (RHEA:23624)
- a 5,6-dihydrouridine in mRNA + NADP(+) = a uridine in mRNA + NADPH + H(+) (RHEA:69855)
